A KEGG ortholog group

## Pathways
  Ribosome (map03010)
  Coronavirus disease - COVID-19 (map05171)

## Functional classification
  KEGG Orthology (KO) > Brite Hierarchies > Protein families: genetic information processing > Ribosome
  Ribosome > Ribosomal proteins > Eukaryotes > Large subunit
  Ribosomal proteins [br01610.html] > Ribosomal proteins in prokaryotes and eukaryotes

This ortholog is large subunit ribosomal protein L29e.
KEGG ortholog K02905
Symbol: RP-L29e, RPL29

## Genes in model organisms
  Homo sapiens (human): RPL29
  Mus musculus (house mouse): Gm10913, Gm39147, Gm5218, Gm17669, Gm8940, Rpl29, Gm12508
  Drosophila melanogaster (fruit fly): RpL29
  Caenorhabditis elegans (nematode): rpl-29
  Saccharomyces cerevisiae (budding yeast): RPL29
  Arabidopsis thaliana (thale cress): AT3G06680, AT3G06700
  Rattus norvegicus (rat): Rpl29l3, Rps29-ps20, 120093247, 120094652, 120095889, 120098629, 134478972, 134484088, Rpl29l6, Rpl29, Rpl29l1, Rpl29l5, Rpl29l4
  Danio rerio (zebrafish): rpl29
  Schizosaccharomyces pombe (fission yeast): rpl29
  Oryza sativa japonica (Japanese rice): 4323904, 4338517

## Cross-references
  GO: 0022625

## References
  Odintsova TI et al. Characterization and analysis of posttranslational modifications of the human large cytoplasmic ribosomal subunit proteins by mass spectrometry and Edman sequencing. J Protein Chem 22:249-58 (2003) doi:10.1023/a:1025068419698
  Law PT et al. A novel cDNA encoding a human homologue of ribosomal protein L29. Biochim Biophys Acta 1305:105-8 (1996) PMID:8597591
